Regulog: HrcA - Rhizobiales
Species: Rhizobiales
Database: RegPrecise 3
Biological process: Heat shock response
Effector: Heat shock
Regulator family: HrcA
Regulator type: Transcription factor
Regulation mode: repressor
Genomes: Mesorhizobium loti MAFF303099 (10 genes); Rhizobium sp. NGR234 (6 genes); Brucella melitensis 16M (2 genes); Xanthobacter autotrophicus Py2 (4 genes); Agrobacterium tumefaciens str. C58 (Cereon) (2 genes); Rhizobium leguminosarum bv. viciae 3841 (6 genes); Bradyrhizobium japonicum USDA 110 (7 genes); Rhodopseudomonas palustris CGA009 (4 genes); Mesorhizobium sp. BNC1 (4 genes); Sinorhizobium meliloti 1021 (4 genes); Bartonella quintana str. Toulouse (2 genes); Bradyrhizobium sp. BTAi1 (6 genes); Nitrobacter winogradskyi Nb-255 (6 genes); Rhizobium etli CFN 42 (8 genes); Azorhizobium caulinodans ORS 571 (4 genes)
Most common sites: CTAGCACTCACCGCAAGGGAGTGCTAA, TTGGCACTCCTATCAATCGAGTGCCAC, TTAGCACTCGCCTCTGCCGAGTGCTAA, TTAGCACTCCCCAATAGCGAGTGCTAA, CTAGCACTCTCGCACGCCGAGTGCCAA, TTAGCACTCGCCCTTGGTGAGTGCTAA

Regulated gene orthologs, most conserved first:
- groS (Heat shock protein 60 family co-chaperone GroES): 15 of 15 genomes (msr9341, NGR_b05810, BMEII1047, Xaut_4265, Atu0683, RL0884, bsr7532, RPA1141, Meso_0358, SMa0745, BQ10760, BBta_5284, Nwi_2573, RHE_PF00329, AZC_2311)
- groL (Heat shock protein 60 family chaperone GroEL): 15 of 15 genomes (mlr9342, NGR_b05820, BMEII1048, Xaut_4264, Atu0682, RL0883, blr7533, RPA1140, Meso_0357, SMa0744, BQ10750, BBta_5285, Nwi_2574, RHE_PF00330, AZC_2312)
